Quinolones
Mus musculus, Comparative Toxicogenomics Database, MeSH D015363

Interactions in context:
- Quinolones inhibits the reaction [Nitroprusside results in decreased activity of ALAD protein] (PMID 29317251)
- Quinolones inhibits the reaction [Nitroprusside results in decreased activity of CAT protein] (PMID 29317251)

Effects on cell and tissue processes:
- Quinolones inhibits the reaction [Nitroprusside results in decreased glutathione transferase activity], in Brain (PMID 29317251)
- Quinolones inhibits the reaction [Nitroprusside results in increased lipid catabolic process], in Brain (PMID 29317251)
- Quinolones inhibits the reaction [Nitroprusside results in increased protein oxidation], in Brain (PMID 29317251)
